Reaction: acyl-CoA:2-acylglycerol O-acyltransferase
KEGG reaction R01368

Equation:
Acyl-CoA + 2-Acylglycerol <=> CoA + Diacylglycerol

Compounds:
* CoA (C00010, C21H36N7O16P3S)
* Acyl-CoA (C00040, C22H35N7O17P3SR)
* Diacylglycerol (C00165, C5H6O5R2)
* 2-Acylglycerol (C02112, C4H7O4R)

Substrate-product pairs:
* CoA / Acyl-CoA (RC00004)
* Diacylglycerol / 2-Acylglycerol (RC00041)

Enzymes:
* 2-acylglycerol O-acyltransferase (EC 2.3.1.22)

Comment:
* general reaction
* also acylating at sn-3 position

Cross-references:
* RHEA: 32950
